Irani2015 - Genome-scale metabolic model of P.pastoris N-glycosylation (BioModels BIOMD0000001096): Peroxisomal Transport
Organism: Komagataella pastoris
2 reactions.

reaction | equation | compartment | EC | gene rule | PMID
H2O peroxisomal transport | H2O_H2O [peroxisome] <-> H2O_H2O [cytosol] | several | - | - | -
Citrate peroxisomal transport | Citrate_C6H8O7 [cytosol] <-> Citrate_C6H8O7 [peroxisome] | several | - | - | -